A KEGG ortholog group

Reactions catalysed
* Pimeloyl-[acyl-carrier protein] methyl ester + H2O <=> Pimeloyl-[acyl-carrier protein] + Methanol (R09725)

Pathways
* Biotin metabolism (map00780)
* Metabolic pathways (map01100)
* Biosynthesis of cofactors (map01240)

Modules
* Pimeloyl-ACP biosynthesis, BioC-BioH pathway, malonyl-ACP => pimeloyl-ACP (M00572)

Functional classification
* Enzymes > 3. Hydrolases > 3.1  Acting on ester bonds > 3.1.1  Carboxylic-ester hydrolases > 3.1.1.85  pimelyl-[acyl-carrier protein] methyl ester esterase

This ortholog is pimeloyl-[acyl-carrier protein] methyl ester esterase.
KEGG ortholog K19560
Symbol: bioK
EC: 3.1.1.85

Cross-references
* GO: 0090499

References
* Shapiro MM et al. Remarkable diversity in the enzymes catalyzing the last step in synthesis of the pimelate moiety of biotin. PLoS One 7:e49440 (2012) doi:10.1371/journal.pone.0049440
